# MDK
Organism: Homo sapiens
Identifier: P21741
Protein name: Midkine

Regulation collected from pathway and interaction resources:
JAK1 (Tyrosine-protein kinase JAK1) acts on MDK [HPRD, PhosphoPoint, SPIKE; PMID 9452495, 16713569]
JAK2 (Tyrosine-protein kinase JAK2) acts on MDK [HPRD, PhosphoPoint, SPIKE; PMID 9452495, 16713569]
ALK (ALK tyrosine kinase receptor) acts on MDK [HPMR, HPRD, PhosphoPoint; PMID 12122009]
RARA (Retinoic acid receptor alpha) acts on MDK [SPIKE; PMID 16081280]
HIF1A (Hypoxia-inducible factor 1-alpha) induces transcription of MDK [GEREDB, RegNetwork, TFactS, TRED, DoRothEA confidence D; PMID 15197188]
Small molecules without a cited paper, each acts on MDK: 444795 [CancerDrugsDB]
Binding partners, no direction known: RPL18A [HPRD, SPIKE; PMID 16169070, 16713569]; STAT1 [HPRD, SPIKE; PMID 9452495, 16713569]; TGM1 [HPRD, SPIKE; PMID 9384573, 16713569]; UBQLN4 [HPRD, SPIKE; PMID 16713569]

Intercellular roles and location: extracellular, intracellular, ligand, secreted
SignaLink pathways: Notch